Curated chemical-gene interactions, Comparative Toxicogenomics Database (part 14 of 41)
Organism: Mus musculus

- lac dye inhibits the reaction [the compound results in increased expression of and results in decreased phosphorylation of FOXO1 protein] (PMID 36828244)
- lac dye inhibits the reaction [the compound results in increased expression of FOXO1 mRNA] (PMID 36828244)
- [NG-Nitroarginine Methyl Ester co-treated with the compound] results in increased expression of FOXO1 mRNA (PMID 34375928)
- Sodium Selenite promotes the reaction [[Streptozocin co-treated with the compound] results in decreased phosphorylation of FOXO1 protein] (PMID 26522834)
- [Streptozocin co-treated with the compound] results in decreased phosphorylation of FOXO1 protein (PMID 26522834)
- 3,4,3',4'-tetrachlorobiphenyl inhibits the reaction [the compound results in increased expression of FOXP2 mRNA] (PMID 19467301)
- the compound promotes the reaction [Lead results in decreased expression of FOXP3 protein] (PMID 34742682)
- Lead promotes the reaction [the compound results in decreased expression of FOXP3 protein] (PMID 34742682)
- [Particulate Matter co-treated with the compound] results in decreased expression of FOXP3 mRNA (PMID 31513887)
- [Particulate Matter co-treated with the compound] results in decreased expression of FOXP3 protein (PMID 31513887)
- [the compound co-treated with perfluoro-n-nonanoic acid] results in decreased expression of FPR-RS3 mRNA (PMID 33483757)
- [the compound co-treated with perfluorooctane sulfonic acid] results in decreased expression of FPR-RS3 mRNA (PMID 33483757)
- Rimonabant inhibits the reaction [the compound results in increased expression of FRMD4B mRNA] (PMID 19030233)
- [the compound co-treated with Choline deficiency] results in increased expression of FRRS1 mRNA (PMID 29246445)
- PANX1 gene mutant form inhibits the reaction [[the compound co-treated with Choline deficiency] results in increased expression of FRRS1 mRNA] (PMID 29246445)
- SR 48692 affects the reaction [the compound results in decreased expression of FSHB protein] (PMID 37952698)
- [the compound co-treated with Lovastatin] affects the expression of FSN mRNA (PMID 29852127)
- [the compound co-treated with Streptozocin] results in increased expression of FTH1 protein (PMID 38483099)
- omaveloxolone analog promotes the reaction [[Streptozocin co-treated with the compound] results in increased expression of FTH1 mRNA] (PMID 32410268)
- omaveloxolone promotes the reaction [[Streptozocin co-treated with the compound] results in increased expression of FTH1 mRNA] (PMID 32410268)
- [Streptozocin co-treated with the compound] results in increased expression of FTH1 mRNA (PMID 32410268)
- [the compound co-treated with perfluorooctane sulfonic acid] results in decreased expression of FTHL17E mRNA (PMID 33483757)
- [the compound co-treated with Streptozocin] results in increased expression of FTL1 protein (PMID 38483099)
- [the compound co-treated with Dietary Sucrose] results in decreased expression of FUBP1 protein (PMID 39910959)
- [1-Deoxynojirimycin co-treated with Polysaccharides] inhibits the reaction [[the compound co-treated with Streptozocin] results in increased expression of G6PC1 protein] (PMID 25446853)
- 4-(4-fluorophenyl)sulfonyl-5-methylthio-2-phenyloxazole analog inhibits the reaction [the compound results in increased expression of G6PC1 mRNA] (PMID 29650965)
- AM 251 inhibits the reaction [the compound results in increased expression of G6PC1 protein] (PMID 26847930)
- bisphenol A promotes the reaction [the compound results in increased expression of G6PC1 mRNA] (PMID 33265944)
- [Catechin co-treated with the compound] affects the expression of G6PC1 mRNA (PMID 25861419)
- [the compound co-treated with Streptozocin] results in decreased activity of G6PC1 protein (PMID 27769711)
- [the compound co-treated with Streptozocin] results in increased expression of G6PC1 protein (PMID 25446853)
- [the compound co-treated with Tetrachlorodibenzodioxin] results in decreased expression of G6PC1 mRNA (PMID 27713108)
- the compound inhibits the reaction [endosulfan sulfate results in increased expression of G6PC1 mRNA] (PMID 33070067)
- esculetin promotes the reaction [[the compound co-treated with Streptozocin] results in decreased activity of G6PC1 protein] (PMID 27769711)
- IL22 protein affects the reaction [the compound affects the expression of G6PC1 mRNA] (PMID 26064446)
- [INSR protein affects the susceptibility to the compound] which affects the expression of G6PC1 mRNA (PMID 34801552)
- lac dye inhibits the reaction [the compound results in increased expression of G6PC1 mRNA] (PMID 36828244)
- naringin inhibits the reaction [the compound results in increased expression of G6PC1 mRNA] (PMID 22198281)
- Plant Extracts inhibits the reaction [the compound results in increased expression of G6PC1 mRNA] (PMID 22967722)
- [Plant Preparations co-treated with the compound] affects the expression of G6PC1 mRNA (PMID 25861419)
- Sodium Selenite promotes the reaction [[Streptozocin co-treated with the compound] results in increased expression of G6PC1 mRNA] (PMID 26522834)
- [Streptozocin co-treated with the compound] results in increased expression of G6PC1 mRNA (PMID 26522834)
- [the compound co-treated with ganoderic acid A] affects the expression of G6PD mRNA (PMID 29852127)
- [the compound co-treated with Lovastatin] affects the expression of G6PD mRNA (PMID 29852127)
- Diethylhexyl Phthalate promotes the reaction [[Streptozocin co-treated with the compound] results in decreased activity of G6PD protein] (PMID 33484791)
- herbacetin inhibits the reaction [the compound results in increased activity of G6PD protein] (PMID 29653099)
- [Streptozocin co-treated with the compound] results in decreased activity of G6PD protein (PMID 33484791)
- [sodium arsenite co-treated with the compound] results in increased expression of GABARAP mRNA (PMID 30097599)
- [sodium arsenite co-treated with the compound] results in increased expression of GABARAPL2 mRNA (PMID 30097599)
- 3,4,3',4'-tetrachlorobiphenyl inhibits the reaction [the compound results in increased expression of GABPA mRNA] (PMID 19467301)
- [Streptozocin co-treated with the compound co-treated with Diethylhexyl Phthalate] results in increased expression of GABRA4 mRNA (PMID 33484791)
- Diethylhexyl Phthalate promotes the reaction [[Streptozocin co-treated with the compound co-treated with Dietary Sugars] results in decreased expression of GABRR1 mRNA] (PMID 32303808)
- [Streptozocin co-treated with the compound co-treated with Dietary Sugars] results in decreased expression of GABRR1 mRNA (PMID 32303808)
- [Streptozocin co-treated with the compound] results in increased expression of GADD45B mRNA (PMID 29127188)
- celastrol inhibits the reaction [the compound results in decreased expression of GAPDH mRNA] (PMID 35679966)
- Cadmium promotes the reaction [the compound results in increased expression of GATA4 mRNA] (PMID 34875320)
- [the compound co-treated with Particulate Matter] results in increased expression of GBA1 mRNA (PMID 29176715)
- 3,4,3',4'-tetrachlorobiphenyl inhibits the reaction [the compound results in increased expression of GBA2 mRNA] (PMID 19467301)
- [the compound co-treated with Choline deficiency] results in increased expression of GBP2 mRNA (PMID 29246445)
- the compound promotes the reaction [Lead results in increased expression of GBP2 mRNA] (PMID 34742682)
- Lead promotes the reaction [the compound results in increased expression of GBP2 mRNA] (PMID 34742682)
- PANX1 gene mutant form inhibits the reaction [[the compound co-treated with Choline deficiency] results in increased expression of GBP2 mRNA] (PMID 29246445)
- [the compound co-treated with Dietary Sucrose] results in decreased expression of GC protein (PMID 39910959)
- [the compound co-treated with Benzo(a)pyrene] results in decreased expression of GCG mRNA (PMID 20412841)
- [the compound co-treated with Benzo(a)pyrene] results in decreased expression of GCG protein (PMID 20412841)
- [1-Deoxynojirimycin co-treated with Polysaccharides] inhibits the reaction [[the compound co-treated with Streptozocin] results in decreased expression of GCK protein] (PMID 25446853)
- [the compound co-treated with Dietary Sucrose] results in increased expression of GCK mRNA (PMID 21462320)
- [the compound co-treated with Streptozocin] results in decreased activity of GCK protein (PMID 27769711)
- [the compound co-treated with Streptozocin] results in decreased expression of GCK mRNA (PMID 33359794)
- [the compound co-treated with Streptozocin] results in decreased expression of GCK protein (PMID 25446853)
- ginsenoside Rh4 inhibits the reaction [[the compound co-treated with Streptozocin] results in decreased expression of GCK mRNA] (PMID 33359794)
- [Plant Preparations co-treated with the compound] affects the expression of GCK mRNA (PMID 25861419)
- [Streptozocin co-treated with the compound co-treated with Diethylhexyl Phthalate] results in decreased expression of GCK protein (PMID 33484791)
- [Streptozocin co-treated with the compound] results in decreased expression of GCK mRNA (PMID 26522834, 29127188)
- [Streptozocin co-treated with the compound] results in decreased expression of GCK protein (PMID 33484791)
- [the compound co-treated with perfluorooctane sulfonic acid] results in increased expression of GCLC mRNA (PMID 32979393)
- [the compound co-treated with Streptozocin] results in decreased expression of GCLC mRNA (PMID 33359794)
- Escin inhibits the reaction [the compound results in decreased expression of GCLC protein] (PMID 36905866)
- ginsenoside Rh4 inhibits the reaction [[the compound co-treated with Streptozocin] results in decreased expression of GCLC mRNA] (PMID 33359794)
- NFE2L2 protein affects the reaction [Escin inhibits the reaction [the compound results in decreased expression of GCLC protein]] (PMID 36905866)
- [perfluorohexanesulfonic acid co-treated with the compound co-treated with Dietary Carbohydrates] results in increased expression of GCLC mRNA (PMID 32991729)
- [perfluorooctane sulfonic acid co-treated with the compound co-treated with Dietary Carbohydrates] results in increased expression of GCLC mRNA (PMID 32991729)
- [the compound co-treated with Streptozocin] results in decreased expression of GCLM mRNA (PMID 33359794)
- Escin inhibits the reaction [the compound results in decreased expression of GCLM protein] (PMID 36905866)
- GCLM results in increased susceptibility to the compound (PMID 21967773)
- NFE2L2 protein affects the reaction [Escin inhibits the reaction [the compound results in decreased expression of GCLM protein]] (PMID 36905866)
- 3,4,3',4'-tetrachlorobiphenyl inhibits the reaction [the compound results in increased expression of GDA mRNA] (PMID 19467301)
- [Dietary Sucrose co-treated with the compound] results in increased expression of GDF15 mRNA (PMID 39084266)
- [the compound co-treated with Dietary Sucrose] results in increased expression of GDI1 protein (PMID 39910959)
- bisphenol A promotes the reaction [the compound results in increased expression of GFAP mRNA] (PMID 33254826)
- bisphenol A promotes the reaction [the compound results in increased expression of GFAP protein] (PMID 33254826)
- the compound promotes the reaction [Lead results in increased expression of GFAP mRNA] (PMID 34742682)
- the compound promotes the reaction [Lead results in increased expression of GFAP protein] (PMID 34742682)
- Ethanol promotes the reaction [the compound results in increased expression of GFAP mRNA] (PMID 35863473)
- Lead promotes the reaction [the compound results in increased expression of GFAP mRNA] (PMID 34742682)
- Lead promotes the reaction [the compound results in increased expression of GFAP protein] (PMID 34742682)
- TLR4 protein affects the reaction [bisphenol A promotes the reaction [the compound results in increased expression of GFAP mRNA]] (PMID 33254826)
- Tretinoin inhibits the reaction [the compound promotes the reaction [Lead results in increased expression of GFAP protein]] (PMID 34742682)
- Tretinoin inhibits the reaction [Lead promotes the reaction [the compound results in increased expression of GFAP protein]] (PMID 34742682)
- [the compound co-treated with obeticholic acid] results in decreased expression of GFER mRNA (PMID 35267068)
- [the compound co-treated with obeticholic acid] results in decreased expression of GFER protein (PMID 35267068)
- [the compound co-treated with PX-102] results in decreased expression of GFER mRNA (PMID 35267068)
- [the compound co-treated with PX-102] results in decreased expression of GFER protein (PMID 35267068)
- 3,4,3',4'-tetrachlorobiphenyl inhibits the reaction [the compound results in increased expression of GFUS mRNA] (PMID 19467301)
- Rimonabant inhibits the reaction [the compound results in increased expression of GGPS1 mRNA] (PMID 19030233)
- [Ethanol co-treated with the compound] results in increased expression of GGT1 protein (PMID 35863473)
- the compound promotes the reaction [Lead results in increased expression of GGTA1 mRNA] (PMID 34742682)
- Lead promotes the reaction [the compound results in increased expression of GGTA1 mRNA] (PMID 34742682)
- Quercetin inhibits the reaction [the compound results in increased expression of GJA1 mRNA] (PMID 27260466)
- Resveratrol inhibits the reaction [the compound results in increased expression of GJA1 mRNA] (PMID 27260466)
- Thioctic Acid inhibits the reaction [the compound results in increased expression of GJA1 mRNA] (PMID 27260466)
- GJB1 protein results in decreased susceptibility to [Choline deficiency co-treated with the compound] (PMID 27859493)
- [the compound co-treated with ganoderic acid A] affects the expression of GK mRNA (PMID 29852127)
- [the compound co-treated with Lovastatin] affects the expression of GK mRNA (PMID 29852127)
- [the compound co-treated with Streptozocin] results in increased expression of GK mRNA (PMID 33812996)
- NUS1 protein inhibits the reaction [[the compound co-treated with Streptozocin] results in increased expression of GK mRNA] (PMID 33812996)
- torularhodin inhibits the reaction [the compound results in decreased expression of GK protein] (PMID 36234935)
- [the compound co-treated with Streptozocin] results in increased expression of GLB1 protein (PMID 38483099)
- [Streptozocin co-treated with the compound co-treated with Diethylhexyl Phthalate] results in increased expression of GLIS1 mRNA (PMID 33484791)
- torularhodin inhibits the reaction [the compound results in increased expression of GLOD4 protein] (PMID 36234935)
- Rimonabant inhibits the reaction [the compound results in increased expression of GLS mRNA] (PMID 19030233)
- Rimonabant inhibits the reaction [the compound results in increased expression of GMFB mRNA] (PMID 19030233)
- 3,4,3',4'-tetrachlorobiphenyl inhibits the reaction [the compound results in increased expression of GNA12 mRNA] (PMID 19467301)
- 3,4,3',4'-tetrachlorobiphenyl inhibits the reaction [the compound results in increased expression of GNE mRNA] (PMID 19467301)
- Diethylhexyl Phthalate inhibits the reaction [[Streptozocin co-treated with the compound] results in decreased expression of GNGT1 mRNA] (PMID 33484791)
- [Streptozocin co-treated with the compound] results in decreased expression of GNGT1 mRNA (PMID 33484791)
- [the compound co-treated with Fructose] results in increased expression of GNMT mRNA (PMID 29416063)
- [the compound co-treated with Dietary Sucrose] results in increased expression of GNPDA1 protein (PMID 39910959)
- alisol B inhibits the reaction [[the compound co-treated with Carbon Tetrachloride] results in increased expression of and results in increased secretion of GOT1 protein] (PMID 35745142)
- aucubin inhibits the reaction [[Streptozocin co-treated with the compound] results in increased secretion of GOT1 protein] (PMID 35961541)
- bergenin inhibits the reaction [[Streptozocin co-treated with the compound] results in increased expression of GOT1 protein] (PMID 37482253)
- Coptidis rhizoma extract inhibits the reaction [the compound results in increased expression of GOT1 protein] (PMID 38103844)
- [the compound co-treated with Carbon Tetrachloride] results in increased expression of and results in increased secretion of GOT1 protein (PMID 35745142)
- [the compound co-treated with Streptozocin] results in increased expression of GOT1 protein (PMID 30129056)
- [Ethanol co-treated with the compound] results in increased expression of GOT1 protein (PMID 35863473)
- Niacin inhibits the reaction [the compound results in increased activity of GOT1 protein] (PMID 24484068)
- nuciferine inhibits the reaction [[the compound co-treated with Streptozocin] results in increased expression of GOT1 protein] (PMID 30129056)
- [Streptozocin co-treated with the compound] results in increased expression of GOT1 protein (PMID 37482253)
- [Streptozocin co-treated with the compound] results in increased secretion of GOT1 protein (PMID 35961541)
- tuberostemonine inhibits the reaction [the compound results in increased activity of GOT1 protein] (PMID 37236577)
- [Vinyl Chloride co-treated with the compound co-treated with Dietary Carbohydrates] results in increased activity of GOT1 protein (PMID 37061008)
- [the compound co-treated with Dietary Sucrose] results in increased expression of GOT2 mRNA (PMID 30722647)
- [Dietary Sucrose co-treated with the compound co-treated with bisphenol A co-treated with Diethylhexyl Phthalate co-treated with Tetrachlorodibenzodioxin co-treated with 2,4,5,2',4',5'-hexachlorobiphenyl] results in increased expression of GOT2 mRNA (PMID 30722647)
- 7,14-dihydroxydocosa-4,8,10,12,16,19-hexaenoic acid inhibits the reaction [the compound results in increased expression of GPAM mRNA] (PMID 29414781)
- [Catechin co-treated with the compound] affects the expression of GPAM mRNA (PMID 25861419)
- Curcumin inhibits the reaction [the compound results in increased expression of GPAM mRNA] (PMID 19297423)
- ginsenoside Re inhibits the reaction [the compound results in increased expression of GPAM mRNA] (PMID 21971952)
- [Plant Preparations co-treated with the compound] affects the expression of GPAM mRNA (PMID 25861419)
- PPARGC1B protein promotes the reaction [the compound results in increased expression of GPAM mRNA] (PMID 17932310)
- Quercetin inhibits the reaction [the compound results in increased expression of GPAM mRNA] (PMID 22447684)
- 3,4,3',4'-tetrachlorobiphenyl inhibits the reaction [the compound results in increased expression of GPAT4 mRNA] (PMID 19467301)
- [the compound co-treated with Dietary Sucrose] results in increased expression of GPAT4 mRNA (PMID 28433925)
- [Streptozocin co-treated with the compound] results in increased expression of GPC1 mRNA (PMID 29127188)
- [the compound co-treated with bisphenol AF] results in decreased expression of GPCPD1 mRNA (PMID 36632902)
- [the compound co-treated with bisphenol A] results in decreased expression of GPCPD1 mRNA (PMID 36632902)
- 3,4,3',4'-tetrachlorobiphenyl inhibits the reaction [the compound results in increased expression of GPD1L mRNA] (PMID 19467301)
- [the compound co-treated with Dietary Sucrose] affects the expression of GPER1 mRNA (PMID 30722647)
- [Dietary Sucrose co-treated with the compound co-treated with bisphenol A co-treated with Diethylhexyl Phthalate co-treated with Tetrachlorodibenzodioxin co-treated with 2,4,5,2',4',5'-hexachlorobiphenyl] affects the expression of GPER1 mRNA (PMID 30722647)
- [Dietary Sucrose co-treated with the compound] results in increased expression of GPER1 mRNA (PMID 32784060)
- [Tetrachlorodibenzodioxin co-treated with 2,4,5,2',4',5'-hexachlorobiphenyl co-treated with Diethylhexyl Phthalate co-treated with bisphenol A co-treated with Dietary Sucrose co-treated with the compound] results in increased expression of GPER1 mRNA (PMID 32784060)
- [the compound co-treated with Dietary Sucrose] results in increased expression of GPI protein (PMID 39910959)
- [the compound co-treated with Choline deficiency] results in increased expression of GPNMB mRNA (PMID 29246445)
- PANX1 gene mutant form inhibits the reaction [[the compound co-treated with Choline deficiency] results in increased expression of GPNMB mRNA] (PMID 29246445)
- [propiconazole affects the susceptibility to the compound] which affects the expression of GPNMB mRNA (PMID 39718591)
- 3,4,3',4'-tetrachlorobiphenyl inhibits the reaction [the compound results in increased expression of GPR155 mRNA] (PMID 19467301)
- [the compound co-treated with Cholesterol, Dietary] results in decreased expression of GPR18 protein (PMID 34601004)
- [the compound co-treated with Cholesterol, Dietary] results in increased expression of GPR18 mRNA (PMID 34601004)
- 3,4,3',4'-tetrachlorobiphenyl inhibits the reaction [the compound results in increased expression of GPR61 mRNA] (PMID 19467301)
- 1-Deoxynojirimycin inhibits the reaction [the compound results in increased expression of GPT protein] (PMID 25445511)
- [2,2',4,4'-tetrabromodiphenyl ether co-treated with the compound] results in increased activity of GPT protein (PMID 29523931)
- 2-(2,5-difluorophenyl)-5-(2-(methylsulfonyl)-2,6-dihydropyrrolo(3,4-c)pyrazol-5(4H)-yl)tetrahydro-2H-pyran-3-amine inhibits the reaction [the compound results in increased expression of GPT protein] (PMID 34533252)
- 3-(4-(4-(3-methyl-1-phenyl-1H-pyrazol-5-yl)piperazin-1-yl)pyrrolidin-2-ylcarbonyl)thiazolidine affects the reaction [[the compound co-treated with Sodium Glutamate] affects the expression of GPT protein] (PMID 26670228)
- Acrylamide promotes the reaction [the compound results in increased expression of GPT protein] (PMID 30409764)
- alisol B inhibits the reaction [[the compound co-treated with Carbon Tetrachloride] results in increased expression of and results in increased secretion of GPT protein] (PMID 35745142)
- Atorvastatin inhibits the reaction [the compound results in increased expression of GPT protein] (PMID 36006763)
- aucubin inhibits the reaction [[Streptozocin co-treated with the compound] results in increased secretion of GPT protein] (PMID 35961541)
- Benzo(a)pyrene promotes the reaction [the compound results in increased activity of GPT protein] (PMID 31730885)
- bergenin inhibits the reaction [[Streptozocin co-treated with the compound] results in increased expression of GPT protein] (PMID 37482253)
- bisphenol A promotes the reaction [the compound results in increased expression of GPT protein] (PMID 33265944)
- celastrol inhibits the reaction [the compound results in increased expression of GPT protein] (PMID 35679966)
- [Cholesterol, Dietary co-treated with the compound] results in increased activity of GPT protein (PMID 32923658)
- Coptidis rhizoma extract inhibits the reaction [the compound results in increased expression of GPT protein] (PMID 38103844)
- [decabromobiphenyl ether co-treated with the compound] results in increased expression of GPT protein (PMID 30468867)
- deoxypodophyllotoxin inhibits the reaction [the compound results in increased activity of GPT protein] (PMID 30148990)
- [the compound co-treated with Carbon Tetrachloride] results in increased expression of and results in increased secretion of GPT protein (PMID 35745142)
- [the compound co-treated with Cholesterol, Dietary co-treated with Dietary Sucrose co-treated with Fructose co-treated with Ethanol] results in increased expression of GPT protein (PMID 37271273)
- [the compound co-treated with Cholesterol, Dietary co-treated with Dietary Sucrose co-treated with Fructose] results in increased expression of GPT protein (PMID 37271273)
- [the compound co-treated with Diethylhexyl Phthalate] results in increased expression of GPT protein (PMID 38199361)
- [the compound co-treated with perfluorooctane sulfonic acid] results in increased expression of GPT protein (PMID 35999056)
- [the compound co-treated with Sodium Glutamate] affects the expression of GPT protein (PMID 26670228)
- [the compound co-treated with Streptozocin] results in increased expression of GPT protein (PMID 30129056)
- [the compound co-treated with testosterone 17 beta-cypionate] results in increased expression of GPT protein (PMID 29704577)
- the compound inhibits the reaction [the compound results in increased expression of GPT protein] (PMID 33421258)
- the compound inhibits the reaction [perfluorooctane sulfonic acid results in increased expression of GPT protein] (PMID 34464680)
- the compound promotes the reaction [Olanzapine results in increased expression of GPT protein] (PMID 37019375)
- [Dietary Sucrose co-treated with the compound] results in increased activity of GPT protein (PMID 39084266)
- [Dietary Sugars co-treated with the compound co-treated with Streptozocin] results in increased expression of GPT protein (PMID 31743741)
- [Diethylhexyl Phthalate co-treated with the compound] results in increased expression of GPT protein (PMID 34303773)
- Escin inhibits the reaction [the compound results in increased expression of GPT protein] (PMID 36905866)
- [Ethanol co-treated with the compound co-treated with 5-aminoisoquinolinone] results in decreased expression of GPT protein (PMID 27984176)
- [Ethanol co-treated with the compound co-treated with N-(oxo-5,6-dihydrophenanthridin-2-yl)-N,N-dimethylacetamide hydrochloride] results in decreased expression of GPT protein (PMID 27984176)
- [Ethanol co-treated with the compound co-treated with olaparib] results in decreased expression of GPT protein (PMID 27984176)
- [Ethanol co-treated with the compound] results in increased expression of GPT protein (PMID 35863473)
- ganoderic acid A inhibits the reaction [the compound results in increased expression of GPT protein] (PMID 29852127)
- herbacetin inhibits the reaction [the compound results in increased activity of GPT protein] (PMID 29653099)
- [imidacloprid co-treated with the compound] results in increased expression of GPT protein (PMID 33487623)
- lac dye inhibits the reaction [the compound results in increased expression of GPT protein] (PMID 36828244)
- lactucin affects the reaction [the compound affects the activity of GPT protein] (PMID 32023857)
- [LDLR protein affects the susceptibility to the compound] which affects the expression of GPT protein (PMID 36108984)
- Lovastatin inhibits the reaction [the compound results in increased expression of GPT protein] (PMID 29852127)
- Metformin inhibits the reaction [[Dietary Sugars co-treated with the compound co-treated with Streptozocin] results in increased expression of GPT protein] (PMID 31743741)
- [Methionine deficiency co-treated with Choline deficiency co-treated with the compound] results in increased expression of GPT protein (PMID 31678261)
- MRTFA protein affects the reaction [the compound results in increased expression of GPT protein] (PMID 33779332)
- neohesperidin inhibits the reaction [the compound results in increased expression of GPT protein] (PMID 32759940)
- NFE2L2 protein affects the reaction [the compound affects the activity of GPT protein] (PMID 27311796)
- NFE2L2 protein affects the reaction [Escin inhibits the reaction [the compound results in increased expression of GPT protein]] (PMID 36905866)
- Niacin inhibits the reaction [the compound results in increased activity of GPT protein] (PMID 24484068)
- nuciferine inhibits the reaction [[the compound co-treated with Streptozocin] results in increased expression of GPT protein] (PMID 30129056)
- obeticholic acid promotes the reaction [the compound results in increased expression of GPT protein] (PMID 35267068)
- [omaveloxolone analog co-treated with Streptozocin co-treated with the compound] results in increased expression of GPT protein (PMID 32410268)
- perfluorohexanesulfonic acid inhibits the reaction [the compound results in increased expression of GPT protein] (PMID 34464680)
- [perfluorooctane sulfonic acid co-treated with the compound] results in increased expression of GPT protein (PMID 34464680)
- perfluorooctane sulfonic acid inhibits the reaction [the compound results in increased expression of GPT protein] (PMID 34464680)
- [perfluorooctanoic acid co-treated with perfluorooctane sulfonic acid co-treated with perfluorohexanesulfonic acid] inhibits the reaction [the compound results in increased expression of GPT protein] (PMID 34464680)
- perfluorooctanoic acid inhibits the reaction [the compound results in increased expression of GPT protein] (PMID 34464680)
- perilla seed oil inhibits the reaction [[Dietary Sugars co-treated with the compound co-treated with Streptozocin] results in increased expression of GPT protein] (PMID 31743741)
- Plant Extracts affects the reaction [[Cholesterol, Dietary co-treated with the compound] results in increased activity of GPT protein] (PMID 32923658)
- [propiconazole affects the susceptibility to the compound] which affects the activity of GPT protein (PMID 39718591)
- PX-102 promotes the reaction [the compound results in increased expression of GPT protein] (PMID 35267068)
- Quinic Acid inhibits the reaction [the compound results in increased expression of GPT protein] (PMID 36006763)
- Smoke affects the reaction [[Methionine deficiency co-treated with Choline deficiency co-treated with the compound] results in increased expression of GPT protein] (PMID 31678261)
- sodium arsenite promotes the reaction [the compound results in increased expression of GPT protein] (PMID 29387111, 29755549)
- [Streptozocin co-treated with the compound] results in increased expression of GPT protein (PMID 37482253)

Compound: Dietary Fats (MeSH D004041)
